TRIM22 (tripartite motif containing 22)
Homo sapiens, TRRUST v2

Content: regulatory links found by sentence-based text mining and checked by hand

Targets, direction not stated (2):
- NFKB1 (nuclear factor kappa B subunit 1): PMID 21651891
- RELA (RELA proto-oncogene, NF-kB subunit): PMID 21651891
